4-Nitrotoluene Degradation

ModelSEED biochemistry holds 16 reactions in this class.

Broader classes: Nitrotoluene Degradation; Nitroaromatic Compound Degradation; Aromatic Compound Degradation; Degradation/Utilization/Assimilation

Pathways whose reactions all fall in this class (2):
- 4-nitrotoluene degradation I (5 reactions)
- 4-nitrotoluene degradation II (11 reactions)